Organism: Colwellia psychrerythraea 34H
Source: RegPrecise 3
Regulator type: RNA regulatory element
Size: 9 genes in 1 operons
Method: comparative genomics reconstruction; positions are relative to the first gene's start codon

Regulated operons:
Operon moaA-mobB-moaB-moaC-moaD-moaE-modA-modB-modC
  Element: TTATTTTATTACACC... at -178 (score 52.5)
  moaA (CPS_4633): Molybdenum cofactor biosynthesis protein MoaA
  mobB (CPS_4634): Molybdopterin-guanine dinucleotide biosynthesis protein MobB
  moaB (CPS_4635): Molybdenum cofactor biosynthesis protein MoaB
  moaC (CPS_4636): Molybdenum cofactor biosynthesis protein MoaC
  moaD (CPS_4637): Molybdenum cofactor biosynthesis protein MoaD
  moaE (CPS_4638): Molybdenum cofactor biosynthesis protein MoaE
  modA (CPS_4639): Molybdenum ABC transporter, periplasmic molybdenum-binding protein ModA (TC 3.A.1.8.1)
  modB (CPS_4640): Molybdenum transport system permease protein ModB (TC 3.A.1.8.1)
  modC (CPS_4641): Molybdenum transport ATP-binding protein ModC (TC 3.A.1.8.1)

Regulon: MOCO_RNA_motif regulon
Biological process: Molybdenum homeostasis; Molybdopterin biosynthesis
Effector: Molybdenum
Regulator family: RF01055
Regulog: MOCO_RNA_motif - Alteromonadales
